The key carbohydrate metabolic pathway and the miRNA–mRNA interactions in dmc
The miRNA–mRNA Networks Involving Abnormal Energy and Hormone Metabolisms Restrict Tillering in a Wheat Mutant dmc. Junhang An, et al. Int J Mol Sci. 2019 Sep;20(18):4586. PMC6770018, F6

The key carbohydrate metabolic pathway and the miRNA–mRNA interactions in dmc. Pink: highly expressed in dmc; green: lowly expressed in dmc; blue: no difference in expression between dmc and WT. G3P: glycerol-3-phosphate transporter 1 (At3g47420); SBE: 1,4-alpha-glucan-branching enzyme (SBE1); Beta-amylase (BAM); PEP-BETA: pyrophosphate-fructose 6-phosphate 1-phosphotransferase subunit alpha (PEP-BETA); SPS: sucrose-phosphate synthase 4/5 (SPS4/SPS5); 1-SST: sucrose 1-fructosyltransferase (1-SST); XYLA: xylose isomerase (XYLA); TPP: trehalose-phosphate phosphatase 2 (TPP2); TREH: trehalase (TREH); F6P: fructose-6 -phosphate; G6P: glucose-6-phophate; F1,6P: 1,6-fructose diphosphate; S6P: sucrose-6-posphate; T6P: trehalose-6-phosphate; G1P: glucose-1-phosphate; 1,3P: 1,3-diphosphoglycerate; UDPG: uridine diphosphate glucose.

Text mining of the figure suggests these Homo sapiens genes: GPT, GIP, TREH
